Pathway figure: Coronavirus Papain-like Proteases Negatively Regulate Antiviral Innate Immune Response through Disruption of STING-Mediated Signaling
Paper: Coronavirus Papain-like Proteases Negatively Regulate Antiviral Innate Immune Response through Disruption of STING-Mediated Signaling. Li Sun, et al. PLoS One. 2012;7(2):e30802. PMC3270028, F6
Text mining of the figure suggests these Homo sapiens genes: IRF3, MAVS, TBK1

Caption: (A) Activation of sensors such as RIG-I induces interaction with the signaling complex including MAVS, STING, IRF-3 and TBK-1. Activated MAVS interacts with STING, which dimerizes, leading to the activation of IKK complex, TBK1 and IKKε . The activation of this complex leads to the ubiquitination of RIG-I, STING, IRF-3 and TBK1 and the phosphorylatin of STING and IRF-3. Activated the transcription factor IRF-3 translocates to the nucleus inducing production of IFN. (B) Coronavirus papain-like protease domains (depicted here as PLP) interact with STING to block signaling by blocking assembly or stability of STING dimers and preventing the ubiquitination of signaling proteins, such as RIG-I, TBK1, and IRF-3.
